ModelSEED model template for Gram-negative bacteria, version 7. Each reaction is followed by the functional roles that bring it into a model.

NADPH + H+ + 4-methyl-trans-hex-2-enoyl-ACP => NADP + 4-methyl-hexanoyl-ACP (rxn05362; conditional)
  requires: Enoyl-[acyl-carrier-protein] reductase [NADPH] (EC 1.3.1.10)
NADPH + H+ + 6-methyl-trans-oct-2-enoyl-ACP => NADP + 6-methyl-octanoyl-ACP (rxn05366; conditional)
  requires: Enoyl-[acyl-carrier-protein] reductase [NADPH] (EC 1.3.1.10)
NADPH + H+ + 8-methyl-trans-dec-2-enoyl-ACP => NADP + 8-methyl-decanoyl-ACP (rxn05370; conditional)
  requires: Enoyl-[acyl-carrier-protein] reductase [NADPH] (EC 1.3.1.10)
NADPH + H+ + 10-methyl-trans-dodec-2-enoyl-ACP => NADP + 10-methyl-dodecanoyl-ACP (rxn05374; conditional)
  requires: Enoyl-[acyl-carrier-protein] reductase [NADPH] (EC 1.3.1.10)
NADPH + H+ + 12-methyl-trans-tetra-dec-2-enoyl-ACP => NADP + 12-methyl-tetra-decanoyl-ACP (rxn05378; conditional)
  requires: Enoyl-[acyl-carrier-protein] reductase [NADPH] (EC 1.3.1.10)
NADPH + H+ + 14-methyl-trans-hexa-dec-2-enoyl-ACP => NADP + 14-methyl-hexa-decanoyl-ACP (rxn05382; conditional)
  requires: Enoyl-[acyl-carrier-protein] reductase [NADPH] (EC 1.3.1.10)
NADPH + H+ + 5-methyl-trans-hex-2-enoyl-ACP => NADP + 5-methyl-hexanoyl-ACP (rxn05387; conditional)
  requires: Enoyl-[acyl-carrier-protein] reductase [NADPH] (EC 1.3.1.10)
NADPH + H+ + 7-methyl-trans-oct-2-enoyl-ACP => NADP + 7-methyl-octanoyl-ACP (rxn05391; conditional)
  requires: Enoyl-[acyl-carrier-protein] reductase [NADPH] (EC 1.3.1.10)
NADPH + H+ + 9-methyl-trans-dec-2-enoyl-ACP => NADP + 9-methyl-decanoyl-ACP (rxn05395; conditional)
  requires: Enoyl-[acyl-carrier-protein] reductase [NADPH] (EC 1.3.1.10)
NADPH + H+ + 11-methyl-trans-dodec-2-enoyl-ACP => NADP + 11-methyl-dodecanoyl-ACP (rxn05399; conditional)
  requires: Enoyl-[acyl-carrier-protein] reductase [NADPH] (EC 1.3.1.10)
NADPH + H+ + 13-methyl-trans-tetra-dec-2-enoyl-ACP => NADP + 13-methyl-tetra-decanoyl-ACP (rxn05403; conditional)
  requires: Enoyl-[acyl-carrier-protein] reductase [NADPH] (EC 1.3.1.10)
NADPH + H+ + 15-methyl-trans-hexa-dec-2-enoyl-ACP => NADP + 15-methyl-hexa-decanoyl-ACP (rxn05407; conditional)
  requires: Enoyl-[acyl-carrier-protein] reductase [NADPH] (EC 1.3.1.10)
NADPH + H+ + 4-methyl-trans-pent-2-enoyl-ACP => NADP + 4-methyl-pentanoyl-ACP (rxn05412; conditional)
  requires: Enoyl-[acyl-carrier-protein] reductase [NADPH] (EC 1.3.1.10)
NADPH + H+ + 6-methyl-trans-hept-2-enoyl-ACP => NADP + 6-methyl-heptanoyl-ACP (rxn05416; conditional)
  requires: Enoyl-[acyl-carrier-protein] reductase [NADPH] (EC 1.3.1.10)
NADPH + H+ + 8-methyl-trans-non-2-enoyl-ACP => NADP + 8-methyl-nonanoyl-ACP (rxn05420; conditional)
  requires: Enoyl-[acyl-carrier-protein] reductase [NADPH] (EC 1.3.1.10)
NADPH + H+ + 10-methyl-trans-undec-2-enoyl-ACP => NADP + 10-methyl-undecanoyl-ACP (rxn05424; conditional)
  requires: Enoyl-[acyl-carrier-protein] reductase [NADPH] (EC 1.3.1.10)
NADPH + H+ + 12-methyl-trans-tridec-2-enoyl-ACP => NADP + 12-methyl-tridecanoyl-ACP (rxn05428; conditional)
  requires: Enoyl-[acyl-carrier-protein] reductase [NADPH] (EC 1.3.1.10)
NADPH + H+ + 14-methyl-trans-pentadec-2-enoyl-ACP => NADP + 14-methyl-pentadecanoyl-ACP (rxn05432; conditional)
  requires: Enoyl-[acyl-carrier-protein] reductase [NADPH] (EC 1.3.1.10)
NADH + H+ + 4-methyl-trans-hex-2-enoyl-ACP => NAD + 4-methyl-hexanoyl-ACP (rxn05433; conditional)
  requires: Enoyl-[acyl-carrier-protein] reductase [NADH] (EC 1.3.1.9)
NADH + H+ + 6-methyl-trans-oct-2-enoyl-ACP => NAD + 6-methyl-octanoyl-ACP (rxn05434; conditional)
  requires: Enoyl-[acyl-carrier-protein] reductase [NADH] (EC 1.3.1.9)
NADH + H+ + 8-methyl-trans-dec-2-enoyl-ACP => NAD + 8-methyl-decanoyl-ACP (rxn05435; conditional)
  requires: Enoyl-[acyl-carrier-protein] reductase [NADH] (EC 1.3.1.9)
NADH + H+ + 10-methyl-trans-dodec-2-enoyl-ACP => NAD + 10-methyl-dodecanoyl-ACP (rxn05436; conditional)
  requires: Enoyl-[acyl-carrier-protein] reductase [NADH] (EC 1.3.1.9)
NADH + H+ + 12-methyl-trans-tetra-dec-2-enoyl-ACP => NAD + 12-methyl-tetra-decanoyl-ACP (rxn05437; conditional)
  requires: Enoyl-[acyl-carrier-protein] reductase [NADH] (EC 1.3.1.9)
NADH + H+ + 14-methyl-trans-hexa-dec-2-enoyl-ACP => NAD + 14-methyl-hexa-decanoyl-ACP (rxn05438; conditional)
  requires: Enoyl-[acyl-carrier-protein] reductase [NADH] (EC 1.3.1.9)
NADH + H+ + 5-methyl-trans-hex-2-enoyl-ACP => NAD + 5-methyl-hexanoyl-ACP (rxn05439; conditional)
  requires: Enoyl-[acyl-carrier-protein] reductase [NADH] (EC 1.3.1.9)
NADH + H+ + 7-methyl-trans-oct-2-enoyl-ACP => NAD + 7-methyl-octanoyl-ACP (rxn05440; conditional)
  requires: Enoyl-[acyl-carrier-protein] reductase [NADH] (EC 1.3.1.9)
NADH + H+ + 9-methyl-trans-dec-2-enoyl-ACP => NAD + 9-methyl-decanoyl-ACP (rxn05441; conditional)
  requires: Enoyl-[acyl-carrier-protein] reductase [NADH] (EC 1.3.1.9)
NADH + H+ + 11-methyl-trans-dodec-2-enoyl-ACP => NAD + 11-methyl-dodecanoyl-ACP (rxn05442; conditional)
  requires: Enoyl-[acyl-carrier-protein] reductase [NADH] (EC 1.3.1.9)
NADH + H+ + 13-methyl-trans-tetra-dec-2-enoyl-ACP => NAD + 13-methyl-tetra-decanoyl-ACP (rxn05443; conditional)
  requires: Enoyl-[acyl-carrier-protein] reductase [NADH] (EC 1.3.1.9)
NADH + H+ + 15-methyl-trans-hexa-dec-2-enoyl-ACP => NAD + 15-methyl-hexa-decanoyl-ACP (rxn05444; conditional)
  requires: Enoyl-[acyl-carrier-protein] reductase [NADH] (EC 1.3.1.9)
NADH + H+ + 4-methyl-trans-pent-2-enoyl-ACP => NAD + 4-methyl-pentanoyl-ACP (rxn05445; conditional)
  requires: Enoyl-[acyl-carrier-protein] reductase [NADH] (EC 1.3.1.9)
NADH + H+ + 6-methyl-trans-hept-2-enoyl-ACP => NAD + 6-methyl-heptanoyl-ACP (rxn05446; conditional)
  requires: Enoyl-[acyl-carrier-protein] reductase [NADH] (EC 1.3.1.9)
NADH + H+ + 8-methyl-trans-non-2-enoyl-ACP => NAD + 8-methyl-nonanoyl-ACP (rxn05447; conditional)
  requires: Enoyl-[acyl-carrier-protein] reductase [NADH] (EC 1.3.1.9)
NADH + H+ + 10-methyl-trans-undec-2-enoyl-ACP => NAD + 10-methyl-undecanoyl-ACP (rxn05448; conditional)
  requires: Enoyl-[acyl-carrier-protein] reductase [NADH] (EC 1.3.1.9)
NADH + H+ + 12-methyl-trans-tridec-2-enoyl-ACP => NAD + 12-methyl-tridecanoyl-ACP (rxn05449; conditional)
  requires: Enoyl-[acyl-carrier-protein] reductase [NADH] (EC 1.3.1.9)
NADH + H+ + 14-methyl-trans-pentadec-2-enoyl-ACP => NAD + 14-methyl-pentadecanoyl-ACP (rxn05450; conditional)
  requires: Enoyl-[acyl-carrier-protein] reductase [NADH] (EC 1.3.1.9)
NADPH + H+ + trans-Octodec-2-enoyl-ACP => NADP + Octodecanoyl-ACP (rxn05463; conditional)
  requires: Enoyl-[acyl-carrier-protein] reductase [NADPH] (EC 1.3.1.10) OR Enoyl-[acyl-carrier-protein] reductase [NADPH, Si-specific] (EC 1.3.1.10) OR Enoyl-[acyl-carrier-protein] reductase [NADPH] (EC 1.3.1.104), FabL
NADH + H+ + trans-Octodec-2-enoyl-ACP => NAD + Octodecanoyl-ACP (rxn05464; conditional)
  requires: Enoyl-[acyl-carrier-protein] reductase [NADH] (EC 1.3.1.9)
H2O + CDP-1,2-didodecanoylglycerol => CMP + H+ + 1,2-didodecanoyl-sn-glycerol 3-phosphate (rxn08199; conditional)
  requires: CDP-diacylglycerol pyrophosphatase (EC 3.6.1.26)
H2O + 1,2-didodecanoyl-sn-glycerol 3-phosphate <=> H+ + ddca + 2-dodecanoyl-sn-glycerol 3-phosphate (rxn09123; conditional)
  requires: Phospholipase A1 precursor (EC 3.1.1.32, EC 3.1.1.4)
H2O + CDP-1,2-ditetradecanoylglycerol => CMP + H+ + 1,2-ditetradecanoyl-sn-glycerol 3-phosphate (rxn08200; conditional)
  requires: CDP-diacylglycerol pyrophosphatase (EC 3.6.1.26)
H2O + 1,2-ditetradecanoyl-sn-glycerol 3-phosphate <=> H+ + Myristic acid + 2-tetradecanoyl-sn-glycerol 3-phosphate (rxn09124; conditional)
  requires: Phospholipase A1 precursor (EC 3.1.1.32, EC 3.1.1.4)
H+ [extracellular] + Myristic acid [extracellular] <=> H+ [cytosol] + Myristic acid [cytosol] (rxn10163; conditional)
  requires: Long-chain fatty acid transport protein
H2O + CDP-1,2-ditetradec-7-enoylglycerol => CMP + H+ + 1,2-ditetradec-7-enoyl-sn-glycerol 3-phosphate (rxn08201; conditional)
  requires: CDP-diacylglycerol pyrophosphatase (EC 3.6.1.26)
H2O + 1,2-ditetradec-7-enoyl-sn-glycerol 3-phosphate => H+ + tetradecenoate + 2-tetradec-7-enoyl-sn-glycerol 3-phosphate (rxn09125; conditional)
  requires: Phospholipase A1 precursor (EC 3.1.1.32, EC 3.1.1.4)
H2O + CDP-1,2-dihexadecanoylglycerol => CMP + H+ + 1,2-dihexadecanoyl-sn-glycerol 3-phosphate (rxn08202; conditional)
  requires: CDP-diacylglycerol pyrophosphatase (EC 3.6.1.26)
H2O + 1,2-dihexadecanoyl-sn-glycerol 3-phosphate <=> H+ + Palmitate + 2-hexadecanoyl-sn-glycerol 3-phosphate (rxn09126; conditional)
  requires: Phospholipase A1 precursor (EC 3.1.1.32, EC 3.1.1.4)
H+ [extracellular] + Palmitate [extracellular] <=> H+ [cytosol] + Palmitate [cytosol] (rxn10162; conditional)
  requires: Long-chain fatty acid transport protein
H2O + CDP-1,2-dihexadec-9-enoylglycerol => CMP + H+ + 1,2-dihexadec-9-enoyl-sn-glycerol 3-phosphate (rxn08203; conditional)
  requires: CDP-diacylglycerol pyrophosphatase (EC 3.6.1.26)
H2O + 1,2-dihexadec-9-enoyl-sn-glycerol 3-phosphate <=> H+ + hexadecenoate + 2-hexadec-9-enoyl-sn-glycerol 3-phosphate (rxn09127; conditional)
  requires: Phospholipase A1 precursor (EC 3.1.1.32, EC 3.1.1.4)
H2O + CDP-1,2-dioctadecanoylglycerol => CMP + H+ + 1,2-dioctadecanoyl-sn-glycerol 3-phosphate (rxn08204; conditional)
  requires: CDP-diacylglycerol pyrophosphatase (EC 3.6.1.26)
H2O + 1,2-dioctadecanoyl-sn-glycerol 3-phosphate <=> H+ + ocdca + 2-octadecanoyl-sn-glycerol 3-phosphate (rxn09128; conditional)
  requires: Phospholipase A1 precursor (EC 3.1.1.32, EC 3.1.1.4) OR Phospholipase A1 (EC 3.1.1.32) (EC 3.1.1.4)
H+ [extracellular] + ocdca [extracellular] <=> H+ [cytosol] + ocdca [cytosol] (rxn10161; conditional)
  requires: Long-chain fatty acid transport protein
H2O + CDP-1,2-dioctadec-11-enoylglycerol => CMP + H+ + 1,2-dioctadec-11-enoyl-sn-glycerol 3-phosphate (rxn08205; conditional)
  requires: CDP-diacylglycerol pyrophosphatase (EC 3.6.1.26)
H2O + 1,2-dioctadec-11-enoyl-sn-glycerol 3-phosphate <=> H+ + octadecenoate + 2-octadec-11-enoyl-sn-glycerol 3-phosphate (rxn09129; conditional)
  requires: Phospholipase A1 precursor (EC 3.1.1.32, EC 3.1.1.4)
Carnitinyl-CoA <=> H2O + crotonobetainyl-CoA (rxn08258; conditional)
  requires: Carnitinyl-CoA dehydratase (EC 4.2.1.-) OR Carnitinyl-CoA dehydratase (EC 4.2.1.149)
ATP + 1,2-Diacyl-sn-glycerol didodecanoyl => ADP + 1,2-didodecanoyl-sn-glycerol 3-phosphate (rxn08294; conditional)
  requires: Diacylglycerol kinase (EC 2.7.1.107)
H2O + 1,2-didodecanoyl-sn-glycerol 3-phosphate <=> 2 H+ + ddca + 1-dodecanoyl-sn-glycerol 3-phosphate (rxn09144; conditional)
  requires: Phospholipase A1 precursor (EC 3.1.1.32, EC 3.1.1.4)
ATP + 1,2-Diacyl-sn-glycerol ditetradecanoyl => ADP + 1,2-ditetradecanoyl-sn-glycerol 3-phosphate (rxn08295; conditional)
  requires: Diacylglycerol kinase (EC 2.7.1.107)
H2O + 1,2-ditetradecanoyl-sn-glycerol 3-phosphate <=> 2 H+ + Myristic acid + 1-tetradecanoyl-sn-glycerol 3-phosphate (rxn09145; conditional)
  requires: Phospholipase A1 precursor (EC 3.1.1.32, EC 3.1.1.4)
ATP + 1,2-Diacyl-sn-glycerol ditetradec-7-enoyl => ADP + 1,2-ditetradec-7-enoyl-sn-glycerol 3-phosphate (rxn08296; conditional)
  requires: Diacylglycerol kinase (EC 2.7.1.107)
H2O + 1,2-ditetradec-7-enoyl-sn-glycerol 3-phosphate => H+ + tetradecenoate + 1-tetradec-7-enoyl-sn-glycerol 3-phosphate (rxn09146; conditional)
  requires: Phospholipase A1 precursor (EC 3.1.1.32, EC 3.1.1.4)
ATP + 1,2-Diacyl-sn-glycerol dihexadecanoyl => ADP + 1,2-dihexadecanoyl-sn-glycerol 3-phosphate (rxn08297; conditional)
  requires: Diacylglycerol kinase (EC 2.7.1.107)
H2O + 1,2-dihexadecanoyl-sn-glycerol 3-phosphate <=> H+ + Palmitate + 1-hexadecanoyl-sn-glycerol 3-phosphate (rxn09147; conditional)
  requires: Phospholipase A1 precursor (EC 3.1.1.32, EC 3.1.1.4)
ATP + 1,2-Diacyl-sn-glycerol dihexadec-9-enoyl => ADP + 1,2-dihexadec-9-enoyl-sn-glycerol 3-phosphate (rxn08298; conditional)
  requires: Diacylglycerol kinase (EC 2.7.1.107)
H2O + 1,2-dihexadec-9-enoyl-sn-glycerol 3-phosphate <=> H+ + hexadecenoate + 1-hexadec-9-enoyl-sn-glycerol 3-phosphate (rxn09148; conditional)
  requires: Phospholipase A1 precursor (EC 3.1.1.32, EC 3.1.1.4)
ATP + 1,2-Diacyl-sn-glycerol dioctadecanoyl => ADP + 1,2-dioctadecanoyl-sn-glycerol 3-phosphate (rxn08299; conditional)
  requires: Diacylglycerol kinase (EC 2.7.1.107)
H2O + 1,2-dioctadecanoyl-sn-glycerol 3-phosphate <=> 2 H+ + ocdca + 1-octadecanoyl-sn-glycerol 3-phosphate (rxn09149; conditional)
  requires: Phospholipase A1 precursor (EC 3.1.1.32, EC 3.1.1.4)
ATP + 1,2-Diacyl-sn-glycerol dioctadec-11-enoyl <=> ADP + 1,2-dioctadec-11-enoyl-sn-glycerol 3-phosphate (rxn08300; conditional)
  requires: Diacylglycerol kinase (EC 2.7.1.107)
H2O + 1,2-dioctadec-11-enoyl-sn-glycerol 3-phosphate <=> H+ + octadecenoate + 1-octadec-11-enoyl-sn-glycerol 3-phosphate (rxn09150; conditional)
  requires: Phospholipase A1 precursor (EC 3.1.1.32, EC 3.1.1.4)
H2O + Phosphatidylglycerophosphate didodecanoyl => Phosphate + H+ + Phosphatidylglycerol didodecanoyl (rxn09101; conditional)
  requires: Phosphatidylglycerophosphatase A (EC 3.1.3.27) OR Phosphatidylglycerophosphatase B (EC 3.1.3.27)
H2O + Phosphatidylglycerol didodecanoyl <=> H+ + ddca + 2-Acyl-sn-glycero-3-phosphoglycerol dodecanoyl (rxn09137; conditional)
  requires: Phospholipase A1 precursor (EC 3.1.1.32, EC 3.1.1.4)
H2O + Phosphatidylglycerophosphate ditetradecanoyl => Phosphate + H+ + Phosphatidylglycerol ditetradecanoyl (rxn09102; conditional)
  requires: Phosphatidylglycerophosphatase A (EC 3.1.3.27) OR Phosphatidylglycerophosphatase B (EC 3.1.3.27)
H2O + Phosphatidylglycerol ditetradecanoyl <=> H+ + Myristic acid + 2-Acyl-sn-glycero-3-phosphoglycerol tetradecanoyl (rxn09138; conditional)
  requires: Phospholipase A1 precursor (EC 3.1.1.32, EC 3.1.1.4)
H2O + Phosphatidylglycerophosphate ditetradec-7-enoyl => Phosphate + H+ + Phosphatidylglycerol ditetradec-7-enoyl (rxn09103; conditional)
  requires: Phosphatidylglycerophosphatase A (EC 3.1.3.27) OR Phosphatidylglycerophosphatase B (EC 3.1.3.27)
H2O + Phosphatidylglycerol ditetradec-7-enoyl => H+ + tetradecenoate + 2-Acyl-sn-glycero-3-phosphoglycerol tetradec-7-enoyl (rxn09139; conditional)
  requires: Phospholipase A1 precursor (EC 3.1.1.32, EC 3.1.1.4)
H2O + Phosphatidylglycerophosphate dihexadecanoyl => Phosphate + H+ + Phosphatidylglycerol dihexadecanoyl (rxn09104; conditional)
  requires: Phosphatidylglycerophosphatase A (EC 3.1.3.27) OR Phosphatidylglycerophosphatase B (EC 3.1.3.27)
H2O + Phosphatidylglycerol dihexadecanoyl <=> H+ + Palmitate + 2-Acyl-sn-glycero-3-phosphoglycerol hexadecanoyl (rxn09140; conditional)
  requires: Phospholipase A1 precursor (EC 3.1.1.32, EC 3.1.1.4)
H2O + Phosphatidylglycerophosphate dihexadec-9-enoyl => Phosphate + H+ + Phosphatidylglycerol dihexadec-9-enoyl (rxn09105; conditional)
  requires: Phosphatidylglycerophosphatase A (EC 3.1.3.27) OR Phosphatidylglycerophosphatase B (EC 3.1.3.27)
H2O + Phosphatidylglycerol dihexadec-9-enoyl <=> H+ + hexadecenoate + 2-Acyl-sn-glycero-3-phosphoglycerol hexadec-9-enoyl (rxn09141; conditional)
  requires: Phospholipase A1 precursor (EC 3.1.1.32, EC 3.1.1.4)
H2O + Phosphatidylglycerophosphate dioctadecanoyl => Phosphate + H+ + Phosphatidylglycerol dioctadecanoyl (rxn09106; conditional)
  requires: Phosphatidylglycerophosphatase A (EC 3.1.3.27) OR Phosphatidylglycerophosphatase B (EC 3.1.3.27)
H2O + Phosphatidylglycerol dioctadecanoyl <=> H+ + ocdca + 2-Acyl-sn-glycero-3-phosphoglycerol octadecanoyl (rxn09142; conditional)
  requires: Phospholipase A1 precursor (EC 3.1.1.32, EC 3.1.1.4)
H2O + Phosphatidylglycerophosphate dioctadec-11-enoyl => Phosphate + H+ + Phosphatidylglycerol dioctadec-11-enoyl (rxn09107; conditional)
  requires: Phosphatidylglycerophosphatase A (EC 3.1.3.27) OR Phosphatidylglycerophosphatase B (EC 3.1.3.27)
H2O + Phosphatidylglycerol dioctadec-11-enoyl <=> H+ + octadecenoate + 2-Acyl-sn-glycero-3-phosphoglycerol octadec-11-enoyl (rxn09143; conditional)
  requires: Phospholipase A1 precursor (EC 3.1.1.32, EC 3.1.1.4)
H2O + phosphatidylethanolamine didodecanoyl <=> H+ + ddca + 2-Acyl-sn-glycero-3-phosphoethanolamine dodecanoyl (rxn09130; conditional)
  requires: Phospholipase A1 precursor (EC 3.1.1.32, EC 3.1.1.4)
H2O + phosphatidylethanolamine ditetradecanoyl <=> H+ + Myristic acid + 2-Acyl-sn-glycero-3-phosphoethanolamine tetradecanoyl (rxn09131; conditional)
  requires: Phospholipase A1 precursor (EC 3.1.1.32, EC 3.1.1.4)
H2O + phosphatidylethanolamine ditetradec-7-enoyl => H+ + tetradecenoate + 2-Acyl-sn-glycero-3-phosphoethanolamine tetradec-7-enoyl (rxn09132; conditional)
  requires: Phospholipase A1 precursor (EC 3.1.1.32, EC 3.1.1.4)
H2O + phosphatidylethanolamine dihexadecanoyl <=> H+ + Palmitate + 2-Acyl-sn-glycero-3-phosphoethanolamine (n-C16:0) (rxn09133; conditional)
  requires: Phospholipase A1 precursor (EC 3.1.1.32, EC 3.1.1.4)
H2O + phosphatidylethanolamine dihexadec-9enoyl <=> H+ + hexadecenoate + 2-Acyl-sn-glycero-3-phosphoethanolamine hexadec-9-enoyl (rxn09134; conditional)
  requires: Phospholipase A1 precursor (EC 3.1.1.32, EC 3.1.1.4)
H2O + phosphatidylethanolamine dioctadecanoyl <=> H+ + ocdca + 2-Acyl-sn-glycero-3-phosphoethanolamine (n-C18:0) (rxn09135; conditional)
  requires: Phospholipase A1 precursor (EC 3.1.1.32, EC 3.1.1.4)
H2O + phosphatidylethanolamine dioctadec-11-enoyl <=> H+ + octadecenoate + 2-Acyl-sn-glycero-3-phosphoethanolamine octadec-11-enoyl (rxn09136; conditional)
  requires: Phospholipase A1 precursor (EC 3.1.1.32, EC 3.1.1.4)
H2O + phosphatidylethanolamine didodecanoyl <=> H+ + ddca + 1-Acyl-sn-glycero-3-phosphoethanolamine dodecanoyl (rxn09151; conditional)
  requires: Phospholipase A1 precursor (EC 3.1.1.32, EC 3.1.1.4)
H2O + phosphatidylethanolamine ditetradecanoyl <=> H+ + Myristic acid + 1-Acyl-sn-glycero-3-phosphoethanolamine tetradecanoyl (rxn09152; conditional)
  requires: Phospholipase A1 precursor (EC 3.1.1.32, EC 3.1.1.4)
H2O + phosphatidylethanolamine ditetradec-7-enoyl => H+ + tetradecenoate + 1-Acyl-sn-glycero-3-phosphoethanolamine tetradec-7-enoyl (rxn09153; conditional)
  requires: Phospholipase A1 precursor (EC 3.1.1.32, EC 3.1.1.4)
H2O + phosphatidylethanolamine dihexadecanoyl <=> H+ + Palmitate + 1-Acyl-sn-glycero-3-phosphoethanolamine hexadecanoyl (rxn09154; conditional)
  requires: Phospholipase A1 precursor (EC 3.1.1.32, EC 3.1.1.4)
H2O + phosphatidylethanolamine dihexadec-9enoyl <=> H+ + hexadecenoate + 1-Acyl-sn-glycero-3-phosphoethanolamine hexadec-9-enoyl (rxn09155; conditional)
  requires: Phospholipase A1 precursor (EC 3.1.1.32, EC 3.1.1.4)
H2O + phosphatidylethanolamine dioctadecanoyl <=> 3 H+ + ocdca + L-2-Lysophosphatidylethanolamine (rxn09156; conditional)
  requires: Phospholipase A1 precursor (EC 3.1.1.32, EC 3.1.1.4)
H2O + phosphatidylethanolamine dioctadec-11-enoyl <=> H+ + L-2-Lysophosphatidylethanolamine + octadecenoate (rxn09157; conditional)
  requires: Phospholipase A1 precursor (EC 3.1.1.32, EC 3.1.1.4)
ATP + 1,2-Diisoheptadecanoyl-sn-glycerol <=> ADP + 1,2-diisoheptadecanoyl-sn-glycerol 3-phosphate (rxn10253; conditional)
  requires: Diacylglycerol kinase (EC 2.7.1.107)
ATP + 1,2-Dianteisoheptadecanoyl-sn-glycerol <=> ADP + 1,2-dianteisoheptadecanoyl-sn-glycerol 3-phosphate (rxn10254; conditional)
  requires: Diacylglycerol kinase (EC 2.7.1.107)
ATP + 1,2-Diisotetradecanoyl-sn-glycerol <=> ADP + 1,2-diisotetradecanoyl-sn-glycerol 3-phosphate (rxn10255; conditional)
  requires: Diacylglycerol kinase (EC 2.7.1.107)
ATP + 1,2-Diisopentadecanoyl-sn-glycerol <=> ADP + 1,2-diisopentadecanoyl-sn-glycerol 3-phosphate (rxn10256; conditional)
  requires: Diacylglycerol kinase (EC 2.7.1.107)
ATP + 1,2-Dianteisopentadecanoyl-sn-glycerol <=> ADP + 1,2-dianteisopentadecanoyl-sn-glycerol 3-phosphate (rxn10257; conditional)
  requires: Diacylglycerol kinase (EC 2.7.1.107)
ATP + 1,2-Diisohexadecanoyl-sn-glycerol => ADP + 1,2-diisohexadecanoyl-sn-glycerol 3-phosphate (rxn10258; conditional)
  requires: Diacylglycerol kinase (EC 2.7.1.107)
H2O + Diisoheptadecanoylphosphatidylglycerophosphate => Phosphate + H+ + Diisoheptadecanoylphosphatidylglycerol (rxn10265; conditional)
  requires: Phosphatidylglycerophosphatase A (EC 3.1.3.27) OR Phosphatidylglycerophosphatase B (EC 3.1.3.27)
2 Diisoheptadecanoylphosphatidylglycerol <=> Glycerol + Isoheptadecanoylcardiolipin (B. subtilis) (rxn10337; conditional)
  requires: Cardiolipin synthetase (EC 2.7.8.-)
H2O + Dianteisoheptadecanoylphosphatidylglycerophosphate => Phosphate + H+ + Dianteisoheptadecanoylphosphatidylglycerol (rxn10266; conditional)
  requires: Phosphatidylglycerophosphatase A (EC 3.1.3.27) OR Phosphatidylglycerophosphatase B (EC 3.1.3.27)
2 Dianteisoheptadecanoylphosphatidylglycerol <=> Glycerol + Anteisoheptadecanoylcardiolipin (B. subtilis) (rxn10338; conditional)
  requires: Cardiolipin synthetase (EC 2.7.8.-)
H2O + Diisotetradecanoylphosphatidylglycerophosphate => Phosphate + H+ + Diisotetradecanoylphosphatidylglycerol (rxn10267; conditional)
  requires: Phosphatidylglycerophosphatase A (EC 3.1.3.27) OR Phosphatidylglycerophosphatase B (EC 3.1.3.27)
2 Diisotetradecanoylphosphatidylglycerol <=> Glycerol + Isotetradecanoylcardiolipin (B. subtilis) (rxn10339; conditional)
  requires: Cardiolipin synthetase (EC 2.7.8.-)
H2O + Diisopentadecanoylphosphatidylglycerophosphate => Phosphate + H+ + Diisopentadecanoylphosphatidylglycerol (rxn10268; conditional)
  requires: Phosphatidylglycerophosphatase A (EC 3.1.3.27) OR Phosphatidylglycerophosphatase B (EC 3.1.3.27)
2 Diisopentadecanoylphosphatidylglycerol <=> Glycerol + Isopentadecanoylcardiolipin (B. subtilis) (rxn10340; conditional)
  requires: Cardiolipin synthetase (EC 2.7.8.-)
H2O + Dianteisopentadecanoylphosphatidylglycerophosphate => Phosphate + H+ + Dianteisopentadecanoylphosphatidylglycerol (rxn10269; conditional)
  requires: Phosphatidylglycerophosphatase A (EC 3.1.3.27) OR Phosphatidylglycerophosphatase B (EC 3.1.3.27)
2 Dianteisopentadecanoylphosphatidylglycerol <=> Glycerol + Anteisopentadecanoylcardiolipin (B. subtilis) (rxn10341; conditional)
  requires: Cardiolipin synthetase (EC 2.7.8.-)
H2O + Diisohexadecanoylphosphatidylglycerophosphate => Phosphate + H+ + Diisohexadecanoylphosphatidylglycerol (rxn10270; conditional)
  requires: Phosphatidylglycerophosphatase A (EC 3.1.3.27) OR Phosphatidylglycerophosphatase B (EC 3.1.3.27)
2 Diisohexadecanoylphosphatidylglycerol <=> Glycerol + Isohexadecanoylcardiolipin (B. subtilis) (rxn10342; conditional)
  requires: Cardiolipin synthetase (EC 2.7.8.-)
Isopentenyldiphosphate + all-trans-Heptaprenyl diphosphate => PPi + H+ + Farnesylfarnesylgeraniol (rxn12008; conditional)
  requires: Octaprenyl diphosphate synthase (EC 2.5.1.90) OR Solanesyl diphosphate synthase (EC 2.5.1.11)
Isopentenyldiphosphate + Farnesylfarnesylgeraniol => PPi + H+ + Solanesyl diphosphate (rxn05028; conditional)
  requires: Solanesyl diphosphate synthase (EC 2.5.1.11)
H+ [extracellular] + Acetoacetate [extracellular] <=> H+ [cytosol] + Acetoacetate [cytosol] (rxn05484; conditional)
  requires: Short chain fatty acids transporter
H+ [extracellular] + Butyrate [extracellular] <=> H+ [cytosol] + Butyrate [cytosol] (rxn05683; conditional)
  requires: Short chain fatty acids transporter
H2O + Phosphatidylglycerol didodecanoyl <=> H+ + ddca + 1-Acyl-sn-glycero-3-phosphoglycerol dodecanoyl (rxn09158; conditional)
  requires: Phospholipase A1 precursor (EC 3.1.1.32, EC 3.1.1.4)
H2O + Phosphatidylglycerol ditetradecanoyl <=> H+ + Myristic acid + 1-Acyl-sn-glycero-3-phosphoglycerol tetradecanoyl (rxn09159; conditional)
  requires: Phospholipase A1 precursor (EC 3.1.1.32, EC 3.1.1.4)
H2O + Phosphatidylglycerol ditetradec-7-enoyl => H+ + tetradecenoate + 1-Acyl-sn-glycero-3-phosphoglycerol tetradec-7-enoyl (rxn09160; conditional)
  requires: Phospholipase A1 precursor (EC 3.1.1.32, EC 3.1.1.4)
H2O + Phosphatidylglycerol dihexadecanoyl <=> H+ + Palmitate + 1-Acyl-sn-glycero-3-phosphoglycerol hexadecanoyl (rxn09161; conditional)
  requires: Phospholipase A1 precursor (EC 3.1.1.32, EC 3.1.1.4)
H2O + Phosphatidylglycerol dihexadec-9-enoyl <=> H+ + hexadecenoate + 1-Acyl-sn-glycero-3-phosphoglycerol hexadec-9-enoyl (rxn09162; conditional)
  requires: Phospholipase A1 precursor (EC 3.1.1.32, EC 3.1.1.4)
H2O + Phosphatidylglycerol dioctadecanoyl <=> H+ + ocdca + 1-Acyl-sn-glycero-3-phosphoglycerol octadecanoyl (rxn09163; conditional)
  requires: Phospholipase A1 precursor (EC 3.1.1.32, EC 3.1.1.4)
H2O + Phosphatidylglycerol dioctadec-11-enoyl <=> H+ + octadecenoate + 1-Acyl-sn-glycero-3-phosphoglycerol octadec-11-enoyl (rxn09164; conditional)
  requires: Phospholipase A1 precursor (EC 3.1.1.32, EC 3.1.1.4)
2 Phosphatidylglycerol dihexadecanoyl <=> Glycerol + Palmitoylcardiolipin (B. subtilis) (rxn10334; conditional)
  requires: Cardiolipin synthetase (EC 2.7.8.-)
2 Phosphatidylglycerol ditetradecanoyl <=> Glycerol + Myristoylcardiolipin (B. subtilis) (rxn10335; conditional)
  requires: Cardiolipin synthetase (EC 2.7.8.-)
2 Phosphatidylglycerol dioctadecanoyl <=> Glycerol + Stearoylcardiolipin (B. subtilis) (rxn10336; conditional)
  requires: Cardiolipin synthetase (EC 2.7.8.-) OR (Cardiolipin synthase (EC 2.7.8.-) bacterial type ClsB, has minor trans-phosphatidylation activity converting PE to PG AND Cardiolipin synthase (EC 2.7.8.-) phosphatidylethanolamine-utilizing, bacterial type ClsC)
(R)-3-Hydroxybutanoate [extracellular] <=> (R)-3-Hydroxybutanoate [cytosol] (rxn12405; conditional)
  requires: D-beta-hydroxybutyrate permease

Name of this pathway: Fatty Acids, Lipids, and Isoprenoids